LCE2B
Organism: Homo sapiens
Identifier: O14633
Protein name: Late cornified envelope protein 2B

Regulation collected from pathway and interaction resources:
- Binding partners, no direction known: GUCD1 [HuRI, IntAct; PMID 32296183]; KRTAP17-1 [HuRI, IntAct; PMID 32296183]; LCE1F [HuRI, IntAct; PMID 32296183]; LCE2C [HuRI, IntAct; PMID 32296183]; PLA2G10 [HuRI, IntAct; PMID 32296183]

Intercellular roles and location: intracellular